Pathway: heme A biosynthesis
Organism: Staphylococcus aureus (strain MW2)

Class: Porphyrin-containing compound metabolism

Sub-pathway: heme A from heme O
Step 1 of 1: Heme A synthase, gene ctaA (MW0998), UniProt Q7A160, EC 1.17.99.9
  Fe(II)-heme o + 2 A + H2O => Fe(II)-heme a + 2 AH2 [RHEA:63388]
  Cofactors: heme b
  Location: Cell membrane; Multi-pass membrane protein
  Function: Catalyzes the conversion of heme O to heme A by two successive hydroxylations of the methyl group at C8. The first hydroxylation forms heme I, the second hydroxylation results in an unstable dihydroxymethyl group, which spontaneously dehydrates, resulting in the formyl group of heme A.
  Evidence for the pathway: by sequence model
